Curated chemical-gene interactions, Comparative Toxicogenomics Database
Organism: Mus musculus

The compound results in decreased expression of protein:
- Ccnd1, Gli1, Gli2 (PMID 24694877)

The compound results in decreased phosphorylation of protein:
- Akt1 (PMID 24694877)

The compound results in decreased activity of protein:
- Xiap (PMID 16339139)

Interactions in context:
- the compound inhibits the reaction [Dietary Fats results in increased expression of IL6 protein] (PMID 32735172)
- the compound inhibits the reaction [Dietary Fats results in increased expression of TLR4 protein] (PMID 32735172)
- the compound inhibits the reaction [Dietary Fats results in increased expression of TNF protein] (PMID 32735172)

Effects on cell and tissue processes:
- the compound results in decreased cell population proliferation, in Pancreas, Tumor Cells, Cultured (PMID 24694877)
- the compound inhibits the reaction [[Dietary Fats affects intestinal epithelial structure maintenance] which results in increased export of fluorescein isothiocyanate dextran], in Plasma (PMID 32735172)
- the compound inhibits the reaction [[Dietary Fats affects lipopolysaccharide metabolic process] which results in increased abundance of Lipopolysaccharides], in Plasma (PMID 32735172)
- the compound inhibits the reaction [Dietary Fats results in increased positive regulation of cell size], in Adipocytes (PMID 32735172)

Compound: embelin (MeSH C010945)
